Isovaleric acid (cpd05178) in ModelSEED biochemistry

formula C5H9O2, charge -1, mass 101.0; SMILES CC(C)CC(=O)[O-]; InChIKey GWYFCOCPABKNJV-UHFFFAOYSA-M

Synonyms: 3-Methylbutanoic acid; 3-methyl-n-butyrate; 3-methylbutanoate; 3-methylbutyrate; Isovalerate; beta-methylbutyrate; delphinate; isopentanoate

KEGG C08262; MetaCyc ISOVALERATE; ChEBI 48942; BiGG 3mb

Formed in:
- L-Leucine => Isovaleric acid (rxn12061)
- Dolichotheline => L-Histidine + Isovaleric acid (rxn12062)
- H2O + Isovaleryl-CoA => CoA + H+ + Isovaleric acid (rxn56212)
Consumed in:
- ATP + CoA + Isovaleric acid <=> PPi + AMP + Isovaleryl-CoA (rxn41914, EC 6.2.1.1)
- ATP + Isovaleric acid <=> ADP + 3-methylbutanoyl phosphate (rxn59976)